Possible Homo sapiens genes, matched automatically to the figure's text: GLG1, PGM2, FBP1, TPI1, GPD1, GPD2, PGK1, ENO1, PCK1, NDE1, PDA1, SQSTM1, PDX1

Caption: The enzyme names are for C. albicans but some have not been directly characterized and are annotated based on S. cerevisiae homology. Genes bound and activated by Gal4p and Tye7p are in red, genes bound and activated mainly by Tye7p are in blue, and genes bound and activated mainly by Gal4p are in green. Genes in black are not bound and activated by either factor. For simplicity, “*” represents reactions requiring ATP, “**” represents reactions producing ATP, and “***” represents reactions generating NADH. These symbols are given for reactions of the glycolytic pathway only.
Paper: Transcriptional Regulation of Carbohydrate Metabolism in the Human Pathogen Candida albicans . Christopher Askew, et al. PLoS Pathog. 2009 Oct;5(10):e1000612. PMC2749448, Figure 1
Pathway figure: Transcriptional Regulation of Carbohydrate Metabolism in the Human Pathogen Candida albicans
